Oxidative Phosphorylation in Escherichia coli IAI39
Subsystem of iECIAI39_1322, a genome-scale metabolic model of Escherichia coli IAI39. It holds 50 reactions and 91 genes.

reaction | equation | compartment | EC | gene rule | PMID
ATPS4rpp: ATP synthase (four protons for one ATP) (periplasm) | ADP [cytosol] + 4 H+ [periplasm] + Phosphate [cytosol] ⇌ ATP [cytosol] + H2O [cytosol] + 3 H+ [cytosol] | several | 3.6.3.14 | ((atpF and atpE and atpB) and (atpC and atpD and atpG and atpA and atpH) and atpI) or ((atpF and atpE and atpB) and (atpC and atpD and atpG and atpA and atpH)) | -
CRNBTCT: Gamma-butyrobetainyl-CoA: carnitine CoA transferase | Gamma-butyrobetainyl-CoA + L-Carnitine ⇌ L-Carnitinyl-CoA + Gamma-butyrobetaine | cytosol | 2.8.3.21 | caiB | -
CRNCAR: Carnitine-CoA racemase | L-Carnitinyl-CoA ⇌ D-carnitinyl-CoA | cytosol | 5.1.1 | caiD | -
CRNCBCT: Crotonobetainyl-CoA: carnitine CoA transferase | L-Carnitine + Crotonobetainyl-CoA ⇌ L-Carnitinyl-CoA + Crotonobetaine | cytosol | 2.8.3.21 | caiB | -
CRNCDH: Carnityl-CoA dehydratse | L-Carnitinyl-CoA ⇌ Crotonobetainyl-CoA + H2O | cytosol | 4.2.1.149 | caiD | -
CTBTCAL2: Crotonobetaine-CoA Ligase | ATP + CoA + Crotonobetaine → ADP + Crotonobetainyl-CoA + Phosphate | cytosol | - | caiC | -
CRNCAL2: Carnitine-CoA Ligase | ATP + CoA + L-Carnitine → ADP + L-Carnitinyl-CoA + Phosphate | cytosol | - | caiC | -
CYTBDpp: Cytochrome oxidase bd (ubiquinol-8: 2 protons) (periplasm) | 2 H+ [cytosol] + 0.5 O2 [cytosol] + Ubiquinol-8 [cytosol] → H2O [cytosol] + 2 H+ [periplasm] + Ubiquinone-8 [cytosol] | several | - | appC and appB | -
CYTBO3_4pp: Cytochrome oxidase bo3 (ubiquinol-8: 4 protons) (periplasm) | 4 H+ [cytosol] + 0.5 O2 [cytosol] + Ubiquinol-8 [cytosol] → H2O [cytosol] + 4 H+ [periplasm] + Ubiquinone-8 [cytosol] | several | - | cyoD and cyoC and cyoB and cyoA | -
CRNDCAL2: D-Carnitine-CoA Ligase | ATP + CoA + D-Carnitine → ADP + D-carnitinyl-CoA + Phosphate | cytosol | - | caiC | -
FDH4pp: Formate dehydrogenase (quinone-8) (periplasm) | Formate [periplasm] + 2 H+ [cytosol] + Ubiquinone-8 [cytosol] → CO2 [periplasm] + H+ [periplasm] + Ubiquinol-8 [cytosol] | several | - | (fdoI and fdoH and fdnG) or (fdnG and fdnH and fdnI) | -
G3PD5: Glycerol-3-phosphate dehydrogenase (ubiquinone-8) | Glycerol 3-phosphate + Ubiquinone-8 → Dihydroxyacetone phosphate + Ubiquinol-8 | cytosol | - | (glpA and glpB and glpC) or glpD | -
GLCDpp: Glucose dehydrogenase (ubiquinone-8 as acceptor) (periplasm) | D-Glucose [periplasm] + H2O [periplasm] + Ubiquinone-8 [cytosol] → D-Gluconate [periplasm] + H+ [periplasm] + Ubiquinol-8 [cytosol] | several | - | gcd or yliI | -
HYD1pp: Hydrogenase (ubiquinone-8: 2 protons) (periplasm) | Hydrogen [cytosol] + 2 H+ [cytosol] + Ubiquinone-8 [cytosol] → 2 H+ [periplasm] + Ubiquinol-8 [cytosol] | several | - | (hyaA and hyaB and hyaC) or (hybC and hybB and hybA and hybO) or (hycG and hycF and hyfG and hycD and hycC and hycB) | -
L_LACD2: L-Lactate dehydrogenase (ubiquinone) | L-Lactate + Ubiquinone-8 → Pyruvate + Ubiquinol-8 | cytosol | 1.1.2.3 | lldD or (ykgE and ykgF and ykgG) | -
POX: Pyruvate oxidase | H2O + Pyruvate + Ubiquinone-8 → Acetate + CO2 + Ubiquinol-8 | cytosol | - | poxB | -
LDH_D2: D-lactate dehydrogenase | D-Lactate + Ubiquinone-8 → Pyruvate + Ubiquinol-8 | cytosol | - | dld | -
NADH16pp: NADH dehydrogenase (ubiquinone-8 & 3 protons) (periplasm) | 4 H+ [cytosol] + NADH [cytosol] + Ubiquinone-8 [cytosol] → 3 H+ [periplasm] + NAD+ [cytosol] + Ubiquinol-8 [cytosol] | several | 1.6.5.3 | nuoN and nuoM and nuoL and nuoK and nuoJ and nuoI and nuoH and nuoG and nuoF and nuoE and nuoC and nuoB and nuoA | -
NADH5: NADH dehydrogenase (ubiquinone-8 ) | H+ + NADH + Ubiquinone-8 → NAD+ + Ubiquinol-8 | cytosol | - | ndh | -
NO3R1pp: Nitrate reductase (Ubiquinol-8) (periplasm) | 2 H+ [cytosol] + Nitrate [cytosol] + Ubiquinol-8 [cytosol] → H2O [cytosol] + 2 H+ [periplasm] + Nitrite [cytosol] + Ubiquinone-8 [cytosol] | several | - | (narV and narW and narH and narG) or (narG and narH and narJ and narI) | -
NTRIR2x: Nitrite Reductase (NADH) | 5 H+ + 3 NADH + Nitrite → 2 H2O + 3 NAD+ + Ammonium | cytosol | 1.7.1.4, 1.7.1.15 | nirB and nirD | -
NADPHQR2: NADPH Quinone Reductase (Ubiquinone-8) | H+ + NADPH + Ubiquinone-8 → NADP+ + Ubiquinol-8 | cytosol | - | mdaB | -
NADTRHD: NAD transhydrogenase | NAD+ + NADPH → NADH + NADP+ | cytosol | 1.6.1.3, 1.6.1.2, 1.6.1.1 | sthA or (pntB and pntA) | -
PPK2: Polyphosphate kinase | ATP + Diphosphate ⇌ ADP + Inorganic triphosphate | cytosol | - | ppk | -
PPK: Polyphosphate kinase | ATP + Phosphate ⇌ ADP + Diphosphate | cytosol | - | ppk | -
QMO2: Quinol monooxygenase (Ubiquinol-8) | 2 O2 + Ubiquinol-8 → 2 H+ + 2 Superoxide anion + Ubiquinone-8 | cytosol | - | ygiN | -
SUCDi: Succinate dehydrogenase (irreversible) | Ubiquinone-8 + Succinate → Fumarate + Ubiquinol-8 | cytosol | - | sdhC and sdhD and sdhA and sdhB | -
THD2pp: NAD(P) transhydrogenase (periplasm) | 2 H+ [periplasm] + NADH [cytosol] + NADP+ [cytosol] → 2 H+ [cytosol] + NAD+ [cytosol] + NADPH [cytosol] | several | 1.6.1.1 | pntB and pntA | -
TRDR: Thioredoxin reductase (NADPH) | H+ + NADPH + Oxidized thioredoxin → NADP+ + Reduced thioredoxin | cytosol | 1.8.1.9, 1.6.4.5 | (trxA and trxB) or (trxB and trxC) | -
CYTBD2pp: Cytochrome oxidase bd (menaquinol-8: 2 protons) (periplasm) | 2 H+ [cytosol] + Menaquinol 8 [cytosol] + 0.5 O2 [cytosol] → H2O [cytosol] + 2 H+ [periplasm] + Menaquinone 8 [cytosol] | several | - | appC and appB | -
FDH5pp: Formate Dehydrogenase (menaquinone-8) (periplasm) | Formate [periplasm] + 2 H+ [cytosol] + Menaquinone 8 [cytosol] → CO2 [periplasm] + H+ [periplasm] + Menaquinol 8 [cytosol] | several | - | (fdnG and fdnH and fdnI) or (fdoI and fdoH and fdnG) | -
DMSOR1: Dimethyl sulfoxide reductase (Menaquinol 8) | Dimethyl sulfoxide + Menaquinol 8 → Dimethyl sulfide + H2O + Menaquinone 8 | cytosol | - | ynfE and ynfF and ynfG and ynfH | -
G3PD6: Glycerol-3-phosphate dehydrogenase (menaquinone-8) | Glycerol 3-phosphate + Menaquinone 8 → Dihydroxyacetone phosphate + Menaquinol 8 | cytosol | - | glpA and glpB and glpC | -
DMSOR1pp: Dimethyl sulfoxide reductase (Menaquinol 8) (periplasm) | Dimethyl sulfoxide [periplasm] + Menaquinol 8 [cytosol] → Dimethyl sulfide [periplasm] + H2O [periplasm] + Menaquinone 8 [cytosol] | several | - | torZ and torY | -
HYD2pp: Hydrogenase (menaquinone8: 2 protons) (periplasm) | Hydrogen [cytosol] + 2 H+ [cytosol] + Menaquinone 8 [cytosol] → 2 H+ [periplasm] + Menaquinol 8 [cytosol] | several | - | (hyaA and hyaB and hyaC) or (hybC and hybB and hybA and hybO) | -
NO3R2pp: Nitrate reductase (Menaquinol-8) (periplasm) | 2 H+ [cytosol] + Menaquinol 8 [cytosol] + Nitrate [cytosol] → H2O [cytosol] + 2 H+ [periplasm] + Menaquinone 8 [cytosol] + Nitrite [cytosol] | several | - | (narV and narW and narH and narG) or (narG and narH and narJ and narI) | -
L_LACD3: L-Lactate dehydrogenase (menaquinone) | L-Lactate + Menaquinone 8 → Menaquinol 8 + Pyruvate | cytosol | 1.1.2.3 | lldD or (ykgE and ykgF and ykgG) | -
QMO3: Quinol monooxygenase (menaquinol 8) | Menaquinol 8 + 2 O2 → 2 H+ + Menaquinone 8 + 2 Superoxide anion | cytosol | - | ygiN | -
NADH17pp: NADH dehydrogenase (menaquinone-8 & 3 protons) (periplasm) | 4 H+ [cytosol] + Menaquinone 8 [cytosol] + NADH [cytosol] → 3 H+ [periplasm] + Menaquinol 8 [cytosol] + NAD+ [cytosol] | several | 1.6.5.3 | nuoN and nuoM and nuoL and nuoK and nuoJ and nuoI and nuoH and nuoG and nuoF and nuoE and nuoC and nuoB and nuoA | -
TMAOR1: Trimethylamine N-oxide reductase (menaquinol 8) | H+ + Menaquinol 8 + Trimethylamine N-oxide → H2O + Menaquinone 8 + Trimethylamine | cytosol | - | ynfE and ynfF and ynfG and ynfH | -
NADH10: NADH dehydrogenase (menaquinone-8 & 0 protons) | H+ + Menaquinone 8 + NADH → Menaquinol 8 + NAD+ | cytosol | - | ndh | -
TMAOR1pp: Trimethylamine N-oxide reductase (menaquinol 8) (periplasm) | H+ [periplasm] + Menaquinol 8 [cytosol] + Trimethylamine N-oxide [periplasm] → H2O [periplasm] + Menaquinone 8 [cytosol] + Trimethylamine [periplasm] | several | - | (torC and torA) or (torZ and torY) | -
NADPHQR3: NADPH Quinone Reductase (Menaquinone-8) | H+ + Menaquinone 8 + NADPH → Menaquinol 8 + NADP+ | cytosol | - | mdaB | -
DMSOR2pp: Dimethyl sulfoxide reductase (Demethylmenaquinol 8) (periplasm) | 2-Demethylmenaquinol 8 [cytosol] + Dimethyl sulfoxide [periplasm] → 2-Demethylmenaquinone 8 [cytosol] + Dimethyl sulfide [periplasm] + H2O [periplasm] | several | - | torZ and torY | -
G3PD7: Glycerol-3-phosphate dehydrogenase (demethylmenaquinone-8) | 2-Demethylmenaquinone 8 + Glycerol 3-phosphate → 2-Demethylmenaquinol 8 + Dihydroxyacetone phosphate | cytosol | 1.1.99.5 | glpA and glpB and glpC | -
TMAOR2pp: Trimethylamine N-oxide reductase (demethylmenaquinol 8) (periplasm) | 2-Demethylmenaquinol 8 [cytosol] + H+ [periplasm] + Trimethylamine N-oxide [periplasm] → 2-Demethylmenaquinone 8 [cytosol] + H2O [periplasm] + Trimethylamine [periplasm] | several | - | (torC and torA) or (torZ and torY) | -
HYD3pp: Hydrogenase (Demethylmenaquinone-8: 2 protons) (periplasm) | 2-Demethylmenaquinone 8 [cytosol] + Hydrogen [cytosol] + 2 H+ [cytosol] → 2-Demethylmenaquinol 8 [cytosol] + 2 H+ [periplasm] | several | 1.18.99.1 | (hyaA and hyaB and hyaC) or (hybC and hybB and hybA and hybO) | -
NADH18pp: NADH dehydrogenase (demethylmenaquinone-8 & 3 protons) (periplasm) | 2-Demethylmenaquinone 8 [cytosol] + 4 H+ [cytosol] + NADH [cytosol] → 2-Demethylmenaquinol 8 [cytosol] + 3 H+ [periplasm] + NAD+ [cytosol] | several | 1.6.5.3 | nuoN and nuoM and nuoL and nuoK and nuoJ and nuoI and nuoH and nuoG and nuoF and nuoE and nuoC and nuoB and nuoA | -
NADH9: NADH dehydrogenase (demethylmenaquinone-8 & 0 protons) | 2-Demethylmenaquinone 8 + H+ + NADH → 2-Demethylmenaquinol 8 + NAD+ | cytosol | - | ndh | -
NADPHQR4: NADPH Quinone Reductase (2-Demethylmenaquinone-8) | 2-Demethylmenaquinone 8 + H+ + NADPH → 2-Demethylmenaquinol 8 + NADP+ | cytosol | - | mdaB | -

Genes: atpF, atpE, atpB, atpC, atpD, atpG, atpA, atpH, atpI, caiB, appC, appB, caiC, cyoD, cyoC, cyoB, cyoA, caiD, ynfE, ynfF, ynfG, ynfH, torZ, torY, fdoI, fdoH, fdnG, fdnH, fdnI, glpA, glpB, glpC, glpD, gcd, yliI, hyaA, hyaB, hyaC, hybC, hybB, hybA, hybO, hycG, hycF, hyfG, hycD, hycC, hycB, lldD, ykgE, ykgF, ykgG, dld, nuoN, nuoM, nuoL, nuoK, nuoJ, nuoI, nuoH, nuoG, nuoF, nuoE, nuoC, nuoB, nuoA, ndh, nirB, nirD, narV, narW, narH, narG, narJ, narI, mdaB, sthA, pntB, pntA, poxB, ppk, ygiN, sdhC, sdhD, sdhA, sdhB, torC, torA, trxA, trxB, trxC